Relations of Homo sapiens HCG25 in Comparative Toxicogenomics Database, through Pathway Commons

HCG25 is affected by bisphenol F [PMID 31601247]; cisplatin [PMID 27392435]; fulvestrant [PMID 31601247].